# TTC23
Organism: Homo sapiens
Identifier: Q5W5X9
Protein name: Tetratricopeptide repeat protein 23

Regulation collected from pathway and interaction resources:
1. Binding partners, no direction known: IQCE [HINT, HuRI; PMID 33961781]; LDOC1 [HuRI, IntAct; PMID 25416956, 31515488]; MTUS2 [HuRI, IntAct; PMID 30886144, 32296183]

Intercellular roles and location: intracellular